Organism: Saccharomyces cerevisiae
Source: UbiBrowser, known E3 ligase substrates

Substrates (7):
- CBF2 (Cbf2p): PMID 22199232
- MATALPHA2 (homeodomain mating type protein alpha2): PMID 22199232
- MPS2 (Mps2p): PMID 22199232
- PMA1 (H(+)-exporting P2-type ATPase PMA1): PMID 22199232
- STE6 (ATP-binding cassette a-factor transporter STE6): PMID 22199232
- UBC6 (E2 ubiquitin-conjugating protein UBC6): PMID 22199232
- URA3 (orotidine-5'-phosphate decarboxylase): PMID 22199232

E3 family: RING
E3 ubiquitin ligase: SSM4 (E3 ubiquitin-protein ligase SSM4)
